Pathway: isopentenyl diphosphate biosynthesis via DXP pathway
Organism: Latilactobacillus sakei subsp. sakei (strain 23K) (Lactobacillus sakei subsp. sakei)

Class: Isoprenoid biosynthesis

Sub-pathway: isopentenyl diphosphate from 1-deoxy-D-xylulose 5-phosphate
Step 3 of 6: 4-diphosphocytidyl-2-C-methyl-D-erythritol kinase, gene ispE (LCA_1652), UniProt Q38V25, EC 2.7.1.148
  4-CDP-2-C-methyl-D-erythritol + ATP = 4-CDP-2-C-methyl-D-erythritol 2-phosphate + ADP + H(+) [RHEA:18437]
  Evidence for the pathway: by sequence model
